# Magnesium Transporter1 (MagT1)
Organism: Homo sapiens
Source: TCDB, family

Members (2):
- OSTC, Q8TBU1